# (+)-Cubenene
KEGG compound C19741

## Properties
* Formula: C15H24
* Exact mass: 204.1878
* Mol weight: 204.35

## Reactions
* trans,trans-Farnesyl diphosphate <=> (+)-Cubenene + Diphosphate (R09615, EC 4.2.3.63)

## Classification
* Phytochemical compounds > Terpenoids > Sesquiterpenoids (C15) > Cadinanes

## Cross-references
* PubChem: 135626208
